Pathway figure: Scheme showing that inhibition of DLDH could activate the Nrf2 signaling pathway, resulting in upregulation of antioxidant enzymes including NAD(P)H quinone dehydrogenase 1 (NQO1) and heme-oxygenase-1 as well as other antioxidant enzymes
Paper: Chronic Inhibition of Mitochondrial Dihydrolipoamide Dehydrogenase (DLDH) as an Approach to Managing Diabetic Oxidative Stress. Xiaojuan Yang, et al. Antioxidants (Basel). 2019 Feb;8(2):32. PMC6406859, F5
